MNXR121392: reaction in the MetaNetX namespace

Reaction: [(1->4)-beta-N-acetyl-D-glucosaminyl]n-(1->4)-N-acetyl-2-deoxy-2-amino-D-gluconate (MNXM164403) = [(1->4)-beta-N-acetyl-D-glucosaminyl]n-(1->4)-2-(acetylamino)-2-deoxy-D-glucono-1,5-lactone (MNXM164404) + H2O (WATER)
Not balanced or not checked.
Compounds:
- [(1->4)-beta-N-acetyl-D-glucosaminyl]n-(1->4)-N-acetyl-2-deoxy-2-amino-D-gluconate (MNXM164403; metacycM:Chitin-NAc-2-deoxy-2-amino-D-gluconate), C32H52N4O22*, charge -1, SMILES [*]O[C@H]1[C@H](O)[C@@H](NC(C)=O)[C@H](O[C@H]2[C@H](O)[C@@H](NC(C)=O)[C@H](O[C@H]3[C@H](O)[C@@H](NC(C)=O)[C@H](O[C@@H]([C@H](O)[C@@H](NC(C)=O)C(=O)[O-])[C@H](O)CO)O[C@@H]3CO)O[C@@H]2CO)O[C@@H]1CO
- [(1->4)-beta-N-acetyl-D-glucosaminyl]n-(1->4)-2-(acetylamino)-2-deoxy-D-glucono-1,5-lactone (MNXM164404; metacycM:Chitin-NAc-D-glucono-1-5-lactone), C32H51N4O21*, charge 0, SMILES [*]O[C@H]1[C@H](O)[C@@H](NC(C)=O)[C@H](O[C@H]2[C@H](O)[C@@H](NC(C)=O)[C@H](O[C@H]3[C@H](O)[C@@H](NC(C)=O)[C@H](O[C@H]4[C@H](O)[C@@H](NC(C)=O)C(=O)O[C@@H]4CO)O[C@@H]3CO)O[C@@H]2CO)O[C@@H]1CO
- H2O (WATER; mnx:WATER), H2O, charge 0, SMILES [H]O[H]

The same reaction in each source database:
- MetaCyc RXN-18079: [(1->4)-beta-N-acetyl-D-glucosaminyl]n-(1->4)-2-(acetylamino)-2-deoxy-D-glucono-1,5-lactone + H2O => [(1->4)-beta-N-acetyl-D-glucosaminyl]n-(1->4)-N-acetyl-2-deoxy-2-amino-D-gluconate + H+
- ModelSEED rxn44818: H2O + Chitin-NAc-D-glucono-1-5-lactone = H+ + Chitin-NAc-2-deoxy-2-amino-D-gluconate
